Reaction: hIYD-FMN + 3-Fluoro-L-tyrosine <-> Enzyme-ligand complex (SABIO-RK)

Homo sapiens: iodotyrosine deiodinase (EC 1.21.1.1), IYD (Q6PHW0). Source: A switch between one- and two-electron chemistry of the human flavoprotein iodotyrosine deiodinase is controlled by substrate (PMID 25395621).
  hIYD-FMN + 3-Fluoro-L-tyrosine => Enzyme-ligand complex